pamamycin-607, pamamycin-621A, pamamycin-635G, pamamycin-663A and 2 more biosynthetic gene cluster from Streptomyces alboniger (MIBiG BGC0001150)

Organism: Streptomyces alboniger (NCBI taxon 132473)
Biosynthetic class: PKS, Type II
Locus: KM923741.1. Evidence linking the locus to the compound: Knock-out studies; Enzymatic assays; Heterologous expression; Gene expression correlated with compound production
Annotation: completeness complete, quality questionable.

Compounds
pamamycin-607: C35H61NO7, 607.4448 Da; class Macrocyclic polyketide; SMILES CCCC(CC1CCC(O1)C(C)C1OC(=O)C(C)C2CCC(CC(CCC)OC(=O)C(C)C3CCC(O3)C1C)O2)N(C)C; bioactivity: anti-Gram-positive at 3.13 µg/mL, antifungal at 1.56 µg/mL, cytotoxic at 0.48 micromolar, anti-Gram-negative at 128.0 micromolar, herbicidal at 41.2 micromolar; structure evidence: NMR [doi:10.1021/ja016272z]; database ids npatlas:NPA03559
pamamycin-621A: C36H63NO7, 621.4605 Da; class Macrocyclic polyketide; SMILES CCC[C@H]1[C@@H]([C@@H]2CC[C@@H](O2)[C@@H](C(=O)O[C@H]([C@@H]([C@@H]3CC[C@@H](O3)[C@H](C(=O)O1)C)C)[C@H](C)[C@H]4CC[C@H](O4)C[C@@H](CCC)N(C)C)C)C; structure evidence: NMR [doi:10.1021/ol902290v]; Total synthesis [doi:10.1002/anie.200501511]; Mass spectrometry [doi:10.7164/antibiotics.48.1159]; database ids npatlas:NPA011436
pamamycin-635G: C37H65NO7, 635.4761 Da; class Macrocyclic polyketide; SMILES CC[C@H]([C@H]1O[C@H](CC1)C[C@@H](N(C)C)CCC)[C@H]2C[C@H]3O[C@@H]([C@H](C(O[C@H](C[C@H]4O[C@H](CC4)[C@@H](C(O2)=O)CC)CCC)=O)CC)CC3; structure evidence: NMR [doi:10.1186/s12934-023-02231-x]
pamamycin-663A: C39H69NO7, 663.5074 Da; class Macrocyclic polyketide; SMILES CC[C@H]([C@H]1O[C@H](CC1)C[C@@H](N(C)C)CCC)[C@H]2[C@H](C)[C@H]3O[C@@H]([C@H](C(O[C@H]([C@H](C)[C@H]4O[C@H](CC4)[C@@H](C(O2)=O)CC)CCC)=O)CC)CC3; bioactivity: anti-Gram-positive at 1.0 micromolar, anti-Gram-negative at 128.0 micromolar, cytotoxic at 0.002 µg/mL, herbicidal at 37.7 micromolar; structure evidence: NMR [doi:10.1186/s12934-023-02231-x]
homopamamycin-677A: C40H71NO7, 677.5230 Da; class Macrocyclic polyketide; SMILES CC[C@H]([C@H]1O[C@H](CC1)C[C@@H](N(C)C)CCC)[C@H]2[C@H](C)[C@H]3O[C@@H]([C@H](C(O[C@H]([C@H](C)[C@H]4O[C@H](CC4)[C@@H](C(O2)=O)CC)CCCC)=O)CC)CC3; structure evidence: NMR [doi:10.1186/s12934-023-02231-x]
pamamycin-649B: C38H67NO7, 649.4918 Da; class Macrocyclic polyketide; SMILES CCC[C@H]1[C@@H]([C@@H]2CC[C@@H](O2)[C@@H](C(=O)O[C@H]([C@@H]([C@@H]3CC[C@@H](O3)[C@H](C(=O)O1)CC)C)[C@H](CC)[C@H]4CC[C@H](O4)C[C@@H](CCC)N(C)C)C)C; bioactivity: anti-Gram-positive at 1.0 micromolar, cytotoxic at 0.01 micromolar, anti-Gram-negative at 128.0 micromolar, herbicidal at 38.5 micromolar; structure evidence: Total synthesis [doi:10.1002/chem.201102093]; database ids pubchem:15694393

Genes, in cluster order
pamR2 (SALB_00464, AJS09379.1; 245 aa, - strand): TetR family transcription regulator. predicted role: regulatory
pamW (SALB_00465, AJS09380.1; 558 aa, + strand): drug resistance transporter, EmrB/QacA family. predicted role: transport
pamC (SALB_00466, AJS09381.1; 76 aa, - strand): acyl-carrier protein. predicted role: biosynthetic, additional; domain order PP-binding
pamG (SALB_00467, AJS09382.1; 344 aa, - strand): Ketoacyl-acyl carrier protein synthase III. predicted role: biosynthetic, additional; domains fabH
pamF (SALB_00468, AJS09383.1; 439 aa, - strand): Ketoacyl-acyl carrier protein synthase II. predicted role: biosynthetic, additional; domain order PKS_KS(Iterative-KS)
pamA (SALB_00469, AJS09384.1; 445 aa, + strand): Ketoacyl-acyl carrier protein synthase II. predicted role: biosynthetic, additional; domain order PKS_KS(Iterative-KS)
pamB (SALB_00470, AJS09385.1; 620 aa, + strand): 3-ketoacid (adipate/glutaconate) CoA transferase
pamD (SALB_00471, AJS09386.1; 319 aa, + strand): Ketoacyl-acyl carrier protein synthase III. predicted role: biosynthetic, additional; domains fabH
pamE (SALB_00472, AJS09387.1; 344 aa, + strand): Ketoacyl-acyl carrier protein synthase III. predicted role: biosynthetic, additional; domains fabH
pamO (SALB_00473, AJS09388.1; 264 aa, + strand): Ketoacyl-(acyl-carrier-protein) reductase. predicted role: biosynthetic, additional; domain order PKS_KR
pamK (SALB_00474, AJS09389.1; 336 aa, + strand): Ketoacyl-acyl carrier protein synthase III. predicted role: biosynthetic, additional; domains fabH
pamJ (SALB_00475, AJS09390.1; 431 aa, + strand): Ketoacyl-acyl carrier protein synthase II. predicted role: biosynthetic, additional; domain order PKS_KS(Iterative-KS)
pamM (SALB_00476, AJS09391.1; 525 aa, + strand): Ketoacyl-(acyl-carrier-protein) reductase. predicted role: biosynthetic, additional; domain order PKS_KR
pamN (SALB_00477, AJS09392.1; 275 aa, + strand): Ketoacyl-(acyl-carrier-protein) reductase. predicted role: biosynthetic, additional; domain order PKS_KR
pamL (SALB_00478, AJS09393.1; 567 aa, + strand): Hydroxyl acids CoA ligase. predicted role: biosynthetic, additional; domain order AMP-binding
pamH (SALB_00479, AJS09394.1; 327 aa, + strand): Metal-dependent hydrolase (resistance)
pamX (SALB_00480, AJS09395.1; 448 aa, + strand): Aminotransferase. predicted role: biosynthetic, additional; domain order Aminotran_3
pamY (SALB_00481, AJS09396.1; 273 aa, + strand): Methyltransferase. predicted role: biosynthetic, additional
pamS (SALB_00482, AJS09397.1; 268 aa, + strand): Enoyl-CoA hydratase. predicted role: biosynthetic, additional; domain order ECH
pamR1 (SALB_00483, AJS09398.1; 215 aa, - strand): Response regulator LuxR family. predicted role: regulatory

Operon: pamC, pamG, pamF (RNAseq)
Operon: pamH, pamN, pamJ, pamO, pamX, pamK, pamD, pamL, pamB, pamY, pamM, pamA, pamE (RNAseq)

References: PMID 25537663, doi:10.7164/antibiotics.32.673, doi:10.3209/saj.13_11, doi:10.1021/ja016272z, doi:10.7164/antibiotics.41.1196, doi:10.1186/s12934-023-02231-x, doi:10.1021/ol902290v, doi:10.1002/anie.200501511, doi:10.7164/antibiotics.48.1159, doi:10.1002/chem.201102093